Osmoregulated periplasmic glucan (OPG) biosynthesis in Enterobacter sp. (strain 638)

Class: Glycan metabolism

Member: Glucans biosynthesis protein D, gene mdoD (Ent638_1971), UniProt A4WAB7
  Location: Periplasm
  Function: Probably involved in the control of the structural glucose backbone of osmoregulated periplasmic glucans (OPGs).
  Evidence for the pathway: by sequence model
Member: Glucans biosynthesis glucosyltransferase H, gene mdoH (Ent638_1565), UniProt A4W964, EC 2.4.1.-
  Location: Cell inner membrane; Multi-pass membrane protein
  Function: Involved in the biosynthesis of osmoregulated periplasmic glucans (OPGs).
  Evidence for the pathway: by sequence model
